Monoacylglycero-3-phosphoinositol
=================================

SwissLipids class SLM:000055205.
Abbreviation: LPI
Synonyms: Lysophosphatidylinositol
Parent class: Glycerophosphoinositols
Formula: C9H16O11PR2
SMILES: OC1C(O)C(O)C(OP([O-])(=O)OCC(CO[*])O[*])C(O)C1O
ChEBI: CHEBI:78234
Subclasses: 1-acylglycero-3-phospho-1-inositol; 2-acylglycero-3-phosphoinositol
Lipid structures in the class: 128